Pathway: tricarboxylic acid cycle
Organism: Rhizobium leguminosarum bv. trifolii (strain WSM2304)

Class: Carbohydrate metabolism

Sub-pathway: succinate from succinyl-CoA (ligase route)
Step 1 of 1: Succinate--CoA ligase [ADP-forming] subunit beta, gene sucC (Rleg2_3684), UniProt B5ZSR9, EC 6.2.1.5
  succinyl-CoA + ADP + phosphate => succinate + ATP + CoA [RHEA:17661]
  succinyl-CoA + GDP + phosphate => GTP + succinate + CoA [RHEA:22120]
  Cofactors: Mg(2+)
  Function: Succinyl-CoA synthetase functions in the citric acid cycle (TCA), coupling the hydrolysis of succinyl-CoA to the synthesis of either ATP or GTP and thus represents the only step of substrate-level phosphorylation in the TCA. The beta subunit provides nucleotide specificity of the enzyme and binds the substrate succinate, while the binding sites for coenzyme A and phosphate are found in the alpha subunit.
  Evidence for the pathway: by sequence model
